Proline biosynthesis in Saccharomyces cerevisiae S288C
Subsystem of OptFlux repository model iTO977, a genome-scale metabolic model of Saccharomyces cerevisiae S288C. It holds 9 reactions and 4 genes.

1. Pyrroline-5-carboxylate reductase, EC 1.5.1.2
   L-1-pyrroline-3-hydroxy-5-carboxylate_C5H7NO3 + NADPH_C21H30N7O17P3 → NADP(+)_C21H28N7O17P3 + trans-4-hydroxy-L-proline_C5H9NO3  (cytoplasm)
   Genes: PRO3

2. Pyrroline-5-carboxylate reductase, EC 1.5.1.2
   NADH_C21H29N7O14P2 + L-1-pyrroline-3-hydroxy-5-carboxylate_C5H7NO3 → NAD(+)_C21H27N7O14P2 + trans-4-hydroxy-L-proline_C5H9NO3  (cytoplasm)
   Genes: PRO3

3. Glutamate 5-kinase, EC 2.7.2.11
   L-glutamate_C5H9NO4 + ATP_C10H16N5O13P3 → D-alpha-glutamyl phosphate_C5H10NO7P + ADP_C10H15N5O10P2  (cytoplasm)
   Genes: PRO1

4. Gamma-glutamyl phosphate reductase, EC 1.2.1.41
   NADH_C21H29N7O14P2 + D-alpha-glutamyl phosphate_C5H10NO7P → NAD(+)_C21H27N7O14P2 + phosphate_H3O4P + L-glutamate 5-semialdehyde_C5H9NO3  (cytoplasm)
   Genes: PRO2

5. Spontaneous conversion
   L-glutamate 5-semialdehyde_C5H9NO3 ⇌ (S)-1-pyrroline-5-carboxylate_C5H7NO2  (cytoplasm)

6. Pyrroline-5-carboxylate reductase, EC 1.5.1.2
   (S)-1-pyrroline-5-carboxylate_C5H7NO2 + NADPH_C21H30N7O17P3 → NADP(+)_C21H28N7O17P3 + L-proline_C5H9NO2  (cytoplasm)
   Genes: PRO3

7. Gamma-glutamyl phosphate reductase, EC 1.2.1.41
   D-alpha-glutamyl phosphate_C5H10NO7P + NADPH_C21H30N7O17P3 → NADP(+)_C21H28N7O17P3 + phosphate_H3O4P + L-glutamate 5-semialdehyde_C5H9NO3  (cytoplasm)
   Genes: PRO2

8. Spontaneous conversion
   L-glutamate 5-semialdehyde_C5H9NO3 ⇌ (S)-1-pyrroline-5-carboxylate_C5H7NO2  (mitochondrion)

9. Proline oxidase, mitochondrial, EC 1.5.99.8
   L-proline_C5H9NO2 + NAD(+)_C21H27N7O14P2 → (S)-1-pyrroline-5-carboxylate_C5H7NO2 + NADH_C21H29N7O14P2  (mitochondrion)
   Genes: PUT1

Genes: PRO3, PRO1, PUT1, PRO2